Probable cation-transporting ATPase 13A2 (gene ATP13A2, UniProt Q9NQ11, HMDBP11621, locus 1p36)

Organism: Homo sapiens
EC: 7.6.2.-
Specific function: May play a role in intracellular cation homeostasis and the maintenance of neuronal integrity.
Domains: P5-ATPase (PF12409)

Associated metabolites
Adenosine triphosphate; Water; ADP; Phosphate

Gene Ontology
Biological process: ATP catabolic process; cation transport
Cellular component: integral to membrane; lysosome
Molecular function: ATPase activity, coupled to transmembrane movement of ions, phosphorylative mechanism; ATP binding; metal ion binding